CMG1 (SGD:S000004261)
GO-CAM causal activity model. Organism: Saccharomyces cerevisiae S288C.

Annotated activities:
- CMG1 has no recorded biological process [no data found: GO_REF:0000015]
- CMG1 has no recorded molecular function [no data found: GO_REF:0000015]
Other statements:
- CMG1 (located in cytoplasm) [high throughput direct assay: PMID 14562095]
- CMG1 (located in nucleus) [high throughput direct assay: PMID 14562095]